Starch (cpd28193) in ModelSEED biochemistry

MetaCyc Starch

Formed in:
- 1-4-alpha-D-Glucan <=> Starch (rxn24407, EC 2.4.1.18)
- Amylopectin + Alpha-Amyloses <=> Starch (rxn40630)
Consumed in:
- H2O + Starch <=> Maltose + Glucose (rxn17890, EC 3.2.1.1)
- H2O + Starch <=> alpha-Maltose (rxn17913, EC 3.2.1.133)
- Starch <=> Cyclodextrins (rxn22506, EC 2.4.1.19)
- H2O + Starch <=> Maltose + D-Glucose + Maltodextrins (rxn22515, EC 3.2.1.-)
- H2O + ATP + Starch <=> Phosphate + AMP + 6-Phosphogluco-Amylopectins (rxn22524, EC 2.7.9.4)
- H2O + Starch <=> Large-branched-glucans (rxn23742, EC 3.2.1.1)
- Starch <=> Linear-Malto-Oligosaccharides (rxn40994)
- H2O + Starch <=> Long-linear-glucans (rxn42915)
- H2O + Starch <=> D-Glucose + Maltose + Maltodextrins (rxn45644)